Reaction: NAD+ + (S)-3-Hydroxyoctanoyl-CoA <-> NADH + H+ + 3-Oxooctanoyl-CoA (SABIO-RK)
Pathways: Fatty acid elongation; Fatty acid metabolism; Metabolic pathways
KEGG Reaction: R04745
MetaNetX Reaction: MNXR145163
Rhea Reaction: 31198
MetaCyc Reaction: RXN-20679

Homo sapiens: long-chain-3-hydroxyacyl-CoA dehydrogenase (EC 1.1.1.211), HADHA (P40939). Source: Human liver long-chain 3-hydroxyacyl-coenzyme A dehydrogenase is a multifunctional membrane-bound beta-oxidation enzyme of mitochondria (PMID 1550553).
  NAD+ + (S)-3-Hydroxyoctanoyl-CoA => 3-Oxooctanoyl-CoA + NADH + H+; tissue liver
Homo sapiens: 3-hydroxyacyl-CoA dehydrogenase (EC 1.1.1.35).
  3-Oxooctanoyl-CoA + H+ + NADH => NAD+ + (S)-3-Hydroxyoctanoyl-CoA; rate law Michaelis-Menten; recombinant; pH 7, 25 °C; concentration(3-Oxooctanoyl-CoA) 2e-05 M, concentration(NADH) 0.0001 M, Km(3-Oxooctanoyl-CoA) 1.5e-05 ± 1.7e-06 M, kcat 28 ± 1.5 s^-1
Homo sapiens: 3-hydroxyacyl-CoA dehydrogenase (EC 1.1.1.35), HSD17B10 (Q99714). Source: A human brain L-3-hydroxyacyl-coenzyme A dehydrogenase is identical to an amyloid beta-peptide-binding protein involved in Alzheimer`s disease (PMID 9553139).
  NADH + H+ + 3-Oxooctanoyl-CoA => NAD+ + (S)-3-Hydroxyoctanoyl-CoA; tissue fetal brain; rate law Michaelis-Menten; recombinant; pH 7, 25 °C; concentration(NADH) 0.0001 M, Km(NADH) 1e-05 ± 1.9e-06 M, concentration(3-Oxooctanoyl-CoA) 2e-05 M, kcat 28 ± 1.5 s^-1
Rattus norvegicus: 3-hydroxyacyl-CoA dehydrogenase (EC 1.1.1.35).
  NAD+ + (S)-3-Hydroxyoctanoyl-CoA => H+ + NADH + 3-Oxooctanoyl-CoA; rate law Michaelis-Menten; pH 10.2, 30 °C; Vmax 0.005383 katal g^-1, concentration(NAD+) 0.001 M, Km((S)-3-Hydroxyoctanoyl-CoA) 1.63e-05 M
  NAD+ + (S)-3-Hydroxyoctanoyl-CoA => NADH + 3-Oxooctanoyl-CoA + H+; rate law Michaelis-Menten; pH 10.2, 30 °C; Vmax 0.0002683 katal g^-1, Km((S)-3-Hydroxyoctanoyl-CoA) 3.2e-06 M, concentration(NAD+) 0.001 M